Reaction catalysed:
- 2'-deoxyribonucleotide-(2'-deoxyribose 5'-phosphate)-2'-deoxyribonucleotide-DNA = a 3'-end 2'-deoxyribonucleotide-(2,3-dehydro-2,3-deoxyribose 5'-phosphate)-DNA + a 5'-end 5'-phospho-2'-deoxyribonucleoside-DNA + H(+)
Rhea reactions: 2'-deoxyribonucleotide-(2'-deoxyribose 5'-phosphate)-2'-deoxyribonucleotide-DNA = a 3'-end 2'-deoxyribonucleotide-(2,3-dehydro-2,3-deoxyribose 5'-phosphate)-DNA + a 5'-end 5'-phospho-2'-deoxyribonucleoside-DNA + H(+) (RHEA:66592)
Cofactors recorded on its proteins: Zn(2+) (508), [4Fe-4S] cluster (32), Mg(2+) (7), Fe(2+) (2)

Swiss-Prot proteins (619 in 512 organisms):
- Acanthamoeba polyphaga mimivirus (APMV): MIMI_L315 (Q5UQ00)
- Acaryochloris marina (strain MBIC 11017): mutM (B0C5D4)
- Acidiphilium cryptum (strain JF-5): mutM (A5FZ95)
- Acidithiobacillus ferrooxidans (strain ATCC 23270 / DSM 14882 / CIP 104768 / NCIMB 8455) (Ferrobacillus ferrooxidans (strain ATCC 23270)): mutM (B7J8I7)
- Acidithiobacillus ferrooxidans (strain ATCC 53993 / BNL-5-31) (Leptospirillum ferrooxidans (ATCC 53993)): mutM (B5ENT6)
- Acidothermus cellulolyticus (strain ATCC 43068 / DSM 8971 / 11B): mutM (A0LV85)
- Acidovorax ebreus (strain TPSY) (Diaphorobacter sp. (strain TPSY)): mutM (B9ME52)
- Acidovorax sp. (strain JS42): mutM (A1W4G6)
- Acinetobacter baumannii (strain SDF): mutM (B0VRV3)
- Acinetobacter baylyi (strain ATCC 33305 / BD413 / ADP1): mutM (Q6FE90)
- Actinobacillus pleuropneumoniae serotype 3 (strain JL03): mutM (B0BU16)
- Actinobacillus pleuropneumoniae serotype 5b (strain L20): mutM (A3N3S8)
- Actinobacillus pleuropneumoniae serotype 7 (strain AP76): mutM (B3GZD6)
- Actinobacillus succinogenes (strain ATCC 55618 / DSM 22257 / CCUG 43843 / 130Z): mutM (A6VKA1)
- Aeromonas hydrophila subsp. hydrophila (strain ATCC 7966 / DSM 30187 / BCRC 13018 / CCUG 14551 / JCM 1027 / KCTC 2358 / NCIMB 9240 / NCTC 8049): mutM (A0KEN2)
- Aeromonas salmonicida (strain A449): mutM (A4STD1)
- Aeropyrum pernix (strain ATCC 700893 / DSM 11879 / JCM 9820 / NBRC 100138 / K1): APE_0710.1 (Q9YE60)
- Afipia carboxidovorans (strain ATCC 49405 / DSM 1227 / KCTC 32145 / OM5) (Oligotropha carboxidovorans): mutM (B6JCQ7)
- Agrobacterium fabrum (strain C58 / ATCC 33970) (Agrobacterium tumefaciens (strain C58)): mutM (Q8UIH4)
- Albidiferax ferrireducens (strain ATCC BAA-621 / DSM 15236 / T118) (Rhodoferax ferrireducens): mutM (Q21XW7)
- Alcanivorax borkumensis (strain ATCC 700651 / DSM 11573 / NCIMB 13689 / SK2): mutM (Q0VLB7)
- Aliivibrio fischeri (strain ATCC 700601 / ES114) (Vibrio fischeri): mutM (Q5E8M1)
- Aliivibrio fischeri (strain MJ11) (Vibrio fischeri): mutM (B5FFG1)
- Alkalilimnicola ehrlichii (strain ATCC BAA-1101 / DSM 17681 / MLHE-1): mutM (Q0A598)
- Alteromonas mediterranea (strain DSM 17117 / CIP 110805 / LMG 28347 / Deep ecotype): mutM (B4S2C6)
- Ambystoma mexicanum (Axolotl): RPS3 (P79891)
- Aquifex aeolicus (strain VF5): ogg (O66612)
- Arabidopsis thaliana (Mouse-ear cress): FPG1 (O80358), NTH1 (Q9SIC4), NTH2 (B9DFZ0), OGG1 (Q9FNY7), ROS1 (Q9SJQ6)
- Archaeoglobus fulgidus (strain ATCC 49558 / DSM 4304 / JCM 9628 / NBRC 100126 / VC-16): ogg (O29876)
- Aromatoleum aromaticum (strain DSM 19018 / LMG 30748 / EbN1) (Azoarcus sp. (strain EbN1)): mutM (Q5P728)
- Aspergillus nidulans (strain FGSC A4 / ATCC 38163 / CBS 112.46 / NRRL 194 / M139) (Emericella nidulans): nth1 (C8VC05)
- Azorhizobium caulinodans (strain ATCC 43989 / DSM 5975 / JCM 20966 / LMG 6465 / NBRC 14845 / NCIMB 13405 / ORS 571): mutM (A8IQM5)
- Bacillus anthracis: mutM (Q81L04)
- Bacillus cereus (strain ATCC 10987 / NRS 248): mutM (Q72ZF1)
- Bacillus cereus (strain ATCC 14579 / DSM 31 / CCUG 7414 / JCM 2152 / NBRC 15305 / NCIMB 9373 / NCTC 2599 / NRRL B-3711): mutM (Q817G5)
- Bacillus cereus (strain ZK / E33L): mutM (Q633L1)
- Bacillus licheniformis (strain ATCC 14580 / DSM 13 / JCM 2505 / CCUG 7422 / NBRC 12200 / NCIMB 9375 / NCTC 10341 / NRRL NRS-1264 / Gibson 46): mutM (Q65G93)
- Bacillus subtilis (strain 168): nth (P39788), mutM (O34403)
- Bacillus thuringiensis subsp. konkukian (strain 97-27): mutM (Q6HCU5)
- Bartonella bacilliformis (strain ATCC 35685 / KC583 / Herrer 020/F12,63): mutM (A1UU20)
- Bartonella henselae (strain ATCC 49882 / DSM 28221 / CCUG 30454 / Houston 1) (Rochalimaea henselae): mutM (Q6G4T2)
- Bartonella quintana (strain Toulouse) (Rochalimaea quintana): mutM (Q6G0L3)
- Bartonella tribocorum (strain DSM 28219 / CCUG 45778 / CIP 105476 / IBS 506): mutM (A9IN26)
- Baumannia cicadellinicola subsp. Homalodisca coagulata: mutM (Q1LTS6)
- Bdellovibrio bacteriovorus (strain ATCC 15356 / DSM 50701 / NCIMB 9529 / HD100): mutM (Q6ML45)
- Beijerinckia indica subsp. indica (strain ATCC 9039 / DSM 1715 / NCIMB 8712): mutM (B2IE81)
- Bordetella avium (strain 197N): mutM (Q2KYB7)
- Bordetella parapertussis (strain 12822 / ATCC BAA-587 / NCTC 13253): mutM (Q7W185)
- Bordetella pertussis (strain Tohama I / ATCC BAA-589 / NCTC 13251): mutM (Q7VUG7)
- Bordetella petrii (strain ATCC BAA-461 / DSM 12804 / CCUG 43448 / CIP 107267 / Se-1111R): mutM (A9I6Y3)
- Bos taurus (Bovine): POLB (Q27958), NEIL2 (Q6IE77), NEIL3 (Q3MHN7), NTHL1 (Q2KID2), RPS3 (Q3T169)
- Bradyrhizobium diazoefficiens (strain JCM 10833 / BCRC 13528 / IAM 13628 / NBRC 14792 / USDA 110): mutM (Q89WC9)
- Bradyrhizobium sp. (strain BTAi1 / ATCC BAA-1182): mutM (A5E887)
- Bradyrhizobium sp. (strain ORS 278): mutM (A4YJG9)
- Brevibacillus brevis (strain 47 / JCM 6285 / NBRC 100599): mutM (C0Z7Z0)
- Brucella abortus (strain 2308): mutM (Q2YQP8)
- Brucella abortus (strain S19): mutM (B2S9T2)
- Brucella abortus biovar 1 (strain 9-941): mutM (Q57A83)
- Brucella canis (strain ATCC 23365 / NCTC 10854 / RM-666): mutM (A9MAB2)
- Brucella melitensis biotype 1 (strain ATCC 23456 / CCUG 17765 / NCTC 10094 / 16M): mutM (Q8YED2)
- Brucella melitensis biotype 2 (strain ATCC 23457): mutM (C0RG65)
- Brucella ovis (strain ATCC 25840 / 63/290 / NCTC 10512): mutM (A5VTD0)
- Brucella suis biovar 1 (strain 1330): mutM (Q8FXR6)
- Buchnera aphidicola subsp. Acyrthosiphon pisum (strain APS) (Acyrthosiphon pisum symbiotic bacterium): nth (P57219)
- Buchnera aphidicola subsp. Baizongia pistaciae (strain Bp): nth (Q89AW4)
- Buchnera aphidicola subsp. Schizaphis graminum (strain Sg): nth (Q8KA16)
- Burkholderia ambifaria (strain MC40-6): mutM (B1YN48)
- Burkholderia cenocepacia (strain ATCC BAA-245 / DSM 16553 / LMG 16656 / NCTC 13227 / J2315 / CF5610) (Burkholderia cepacia (strain J2315)): mutM (B4EAR7)
- Burkholderia cenocepacia (strain HI2424): mutM (A0KAM1)
- Burkholderia lata (strain ATCC 17760 / DSM 23089 / LMG 22485 / NCIMB 9086 / R18194 / 383): mutM (Q39CU4)
- Burkholderia mallei (strain ATCC 23344): mutM (Q62FC7)
- Burkholderia mallei (strain NCTC 10229): mutM (A2S6C0)
- Burkholderia mallei (strain SAVP1): mutM (A1UZN2)
- Burkholderia multivorans (strain ATCC 17616 / 249): mutM (A9AEZ2)
- Burkholderia orbicola (strain AU 1054): mutM (Q1BTH0)
- Burkholderia pseudomallei (strain 1106a): mutM (A3NRA1)
- Burkholderia pseudomallei (strain 1710b): mutM (Q3JW82)
- Burkholderia pseudomallei (strain 668): mutM (A3N5K5)
- Burkholderia pseudomallei (strain K96243): mutM (Q63XL4)
- Burkholderia thailandensis (strain ATCC 700388 / DSM 13276 / CCUG 48851 / CIP 106301 / E264): mutM (Q2T1B3)
- Burkholderia vietnamiensis (strain G4 / LMG 22486) (Burkholderia cepacia (strain R1808)): mutM (A4JHZ1)
- Caenorhabditis elegans: nth-1 (P54137)
- Canis lupus familiaris (Dog) (Canis familiaris): RPS3 (E2RH47)
- Carboxydothermus hydrogenoformans (strain ATCC BAA-161 / DSM 6008 / Z-2901): mutM (Q3ABL4)
- Caulobacter sp. (strain K31): mutM (B0T7D1)
- Caulobacter vibrioides (strain ATCC 19089 / CIP 103742 / CB 15) (Caulobacter crescentus): mutM (Q9A259)
- Caulobacter vibrioides (strain NA1000 / CB15N) (Caulobacter crescentus): mutM (B8GVY4)
- Cellvibrio japonicus (strain Ueda107) (Pseudomonas fluorescens subsp. cellulosa): mutM (B3PG51)
- Cereibacter sphaeroides (strain ATCC 17023 / DSM 158 / JCM 6121 / CCUG 31486 / LMG 2827 / NBRC 12203 / NCIMB 8253 / ATH 2.4.1.) (Rhodobacter sphaeroides): mutM (Q3IY64)
- Cereibacter sphaeroides (strain ATCC 17025 / ATH 2.4.3) (Rhodobacter sphaeroides): mutM (A4WVR6)
- Cereibacter sphaeroides (strain ATCC 17029 / ATH 2.4.9) (Rhodobacter sphaeroides): mutM (A3PFL2)
- Cereibacter sphaeroides (strain KD131 / KCTC 12085) (Rhodobacter sphaeroides): mutM (B9KQJ9)
- Chelativorans sp. (strain BNC1): mutM (Q11AV8)
- Chloroflexus aggregans (strain MD-66 / DSM 9485): mutM (B8G9X1)
- Chloroflexus aurantiacus (strain ATCC 29366 / DSM 635 / J-10-fl): mutM (A9WDC2)
- Chromobacterium violaceum (strain ATCC 12472 / DSM 30191 / JCM 1249 / CCUG 213 / NBRC 12614 / NCIMB 9131 / NCTC 9757 / MK): mutM (Q7NQS5)
- Citrobacter koseri (strain ATCC BAA-895 / CDC 4225-83 / SGSC4696): nei (A8AJA5), mutM (A8ARM2)
- Colwellia psychrerythraea (strain 34H / ATCC BAA-681) (Vibrio psychroerythus): mutM (Q48AD4)
- Corynebacterium aurimucosum (strain ATCC 700975 / DSM 44827 / CIP 107346 / CN-1) (Corynebacterium nigricans): mutM (C3PH91)
- Corynebacterium diphtheriae (strain ATCC 700971 / NCTC 13129 / Biotype gravis): mutM (Q6NGH4)
- Corynebacterium efficiens (strain DSM 44549 / YS-314 / AJ 12310 / JCM 11189 / NBRC 100395): mutM (Q8FP17)
- Corynebacterium glutamicum (strain ATCC 13032 / DSM 20300 / JCM 1318 / BCRC 11384 / CCUG 27702 / LMG 3730 / NBRC 12168 / NCIMB 10025 / NRRL B-2784 / 534): mutM (Q8NNV7)
- Corynebacterium glutamicum (strain R): mutM (A4QFD9)
- Corynebacterium jeikeium (strain K411): mutM (Q4JUY8)
- Corynebacterium urealyticum (strain ATCC 43042 / DSM 7109): mutM (B1VG60)
- Crocosphaera subtropica (strain ATCC 51142 / BH68) (Cyanothece sp. (strain ATCC 51142)): mutM (B1WTF7)
- Cronobacter sakazakii (strain ATCC BAA-894) (Enterobacter sakazakii): nei (A7MQW6), mutM (A7MQ97)
- Cupriavidus metallidurans (strain ATCC 43123 / DSM 2839 / NBRC 102507 / CH34) (Ralstonia metallidurans): mutM (Q1LRP7)
- Cupriavidus necator (strain ATCC 17699 / DSM 428 / KCTC 22496 / NCIMB 10442 / H16 / Stanier 337) (Ralstonia eutropha): mutM (Q0KEP4)
- Cupriavidus pinatubonensis (strain JMP 134 / LMG 1197) (Cupriavidus necator (strain JMP 134)): mutM (Q476F5)
- Cupriavidus taiwanensis (strain DSM 17343 / BCRC 17206 / CCUG 44338 / CIP 107171 / LMG 19424 / R1) (Ralstonia taiwanensis (strain LMG 19424)): mutM (B2AGU2)
- Cytobacillus firmus (Bacillus firmus): mutM (P19210)
- Danio rerio (Zebrafish) (Brachydanio rerio): polb (Q6DRD3)
- Dechloromonas aromatica (strain RCB): mutM (Q479M6)
- Deinococcus radiodurans (strain ATCC 13939 / DSM 20539 / JCM 16871 / CCUG 27074 / LMG 4051 / NBRC 15346 / NCIMB 9279 / VKM B-1422 / R1): mutM (Q9RX22)
- Desulfitobacterium hafniense (strain DSM 10664 / DCB-2): mutM (B8FU83)
- Desulfitobacterium hafniense (strain Y51): mutM (Q24XW2)
- Desulforamulus reducens (strain ATCC BAA-1160 / DSM 100696 / MI-1) (Desulfotomaculum reducens): mutM (A4J4X3)
- Desulfotalea psychrophila (strain LSv54 / DSM 12343): mutM (Q6APT2)
- Dichelobacter nodosus (strain VCS1703A): mutM (A5EXK6)
- Dinoroseobacter shibae (strain DSM 16493 / NCIMB 14021 / DFL 12): mutM (A8LNK8)
- Drosophila melanogaster (Fruit fly): Ogg1 (Q9V3I8)
- Ectopseudomonas mendocina (strain ymp) (Pseudomonas mendocina): mutM (A4Y028)
- Edwardsiella ictaluri (strain 93-146): mutM (C5B9D8)
- Encephalitozoon cuniculi (strain GB-M1) (Microsporidian parasite): NTH1 (Q8SRB8)
- Enterobacter sp. (strain 638): nei (A4W871), mutM (A4W514)
- Enterobacteria phage T4 (Bacteriophage T4): P04418
- Enterococcus faecalis (strain ATCC 700802 / V583): mutM (Q837G3)
- Erwinia tasmaniensis (strain DSM 17950 / CFBP 7177 / CIP 109463 / NCPPB 4357 / Et1/99): mutM (B2VF70)
- Erythrobacter litoralis (strain HTCC2594): mutM (Q2N7Y8)
- Escherichia coli (strain 55989 / EAEC): nei (B7LAC0), mutM (B7L758)
- Escherichia coli (strain ATCC 8739 / DSM 1576 / NBRC 3972 / NCIMB 8545 / WDCM 00012 / Crooks): nei (B1IY15), mutM (B1IZF8)
- Escherichia coli (strain K12 / DH10B): nei (B1X6P5), mutM (B1X969)
- Escherichia coli (strain K12 / MC4100 / BW2952): nei (C4ZWI9), mutM (C4ZXM7)
- Escherichia coli (strain K12): nth (P0AB83), nei (P50465), mutM (P05523)
- Escherichia coli (strain SE11): nei (B6I7Y5), mutM (B6I3L2)
- Escherichia coli (strain SMS-3-5 / SECEC): nei (B1LLF1), mutM (B1LK72)
- Escherichia coli (strain UTI89 / UPEC): nei (Q1REK9), mutM (Q1R4V8)
- Escherichia coli O127:H6 (strain E2348/69 / EPEC): nei (B7ULJ5), mutM (B7ULJ0)
- Escherichia coli O139:H28 (strain E24377A / ETEC): nei (A7ZJ95), mutM (A7ZTI6)
- Escherichia coli O157:H7: nei (Q8X9C6), mutM (P64148)
- Escherichia coli O157:H7 (strain EC4115 / EHEC): mutM (B5YWD3)
- Escherichia coli O17:K52:H18 (strain UMN026 / ExPEC): nei (B7N9V3), mutM (B7NET9)
- Escherichia coli O1:K1 / APEC: nei (A1A8X0), mutM (A1AHG8)
- Escherichia coli O45:K1 (strain S88 / ExPEC): nei (B7MFX3), mutM (B7MFJ6)
- Escherichia coli O6:H1 (strain CFT073 / ATCC 700928 / UPEC): nth (P0AB84), nei (Q8FJU5), mutM (Q8FC87)
- Escherichia coli O6:K15:H31 (strain 536 / UPEC): nei (Q0TJX8), mutM (Q0TBH4)
- Escherichia coli O7:K1 (strain IAI39 / ExPEC): nei (B7NMR0), mutM (B7NPE1)
- Escherichia coli O8 (strain IAI1): nei (B7M5M8), mutM (B7M4B9)
- Escherichia coli O81 (strain ED1a): nei (B7MPL0), mutM (B7N2X1)
- Escherichia coli O9:H4 (strain HS): nei (A7ZXX5), mutM (A8A697)
- Escherichia fergusonii (strain ATCC 35469 / DSM 13698 / CCUG 18766 / IAM 14443 / JCM 21226 / LMG 7866 / NBRC 102419 / NCTC 12128 / CDC 0568-73): mutM (B7LVJ6)
- Exiguobacterium artemiae (strain DSM 17290 / CCUG 55495 / CIP 109462 / JCM 13490 / 255-15) (Exiguobacterium sibiricum): mutM (B1YKA0)
- Exiguobacterium sp. (strain ATCC BAA-1283 / AT1b): mutM (C4L470)
- Francisella tularensis subsp. tularensis (strain SCHU S4 / Schu 4): mutM (Q5NGY3)
- Fusobacterium nucleatum subsp. nucleatum (strain ATCC 25586 / DSM 15643 / BCRC 10681 / CIP 101130 / JCM 8532 / KCTC 2640 / LMG 13131 / VPI 4355): ogg (Q8R689)
- Gallus gallus (Chicken): NTHL1 (A7M7B9), XRCC6 (O93257)
- Geobacillus kaustophilus (strain HTA426): mutM (Q5KWC3)
- Geobacter metallireducens (strain ATCC 53774 / DSM 7210 / GS-15): mutM (Q39WD1)
- Geobacter sulfurreducens (strain ATCC 51573 / DSM 12127 / PCA): mutM (Q74EG5)
- Geotalea daltonii (strain DSM 22248 / JCM 15807 / FRC-32) (Geobacter daltonii): mutM (B9M5V2)
- Geotalea uraniireducens (strain Rf4) (Geobacter uraniireducens): mutM (A5G7Q9)
- Gillisella ampelina (strain ATCC BAA-846 / DSM 112012 / S4) (Agrobacterium vitis): mutM (B9JZF5)
- Glaesserella parasuis serovar 5 (strain SH0165) (Haemophilus parasuis): mutM (B8F586)
- Gloeobacter violaceus (strain ATCC 29082 / PCC 7421): mutM (Q7NFW7)
- Gluconacetobacter diazotrophicus (strain ATCC 49037 / DSM 5601 / CCUG 37298 / CIP 103539 / LMG 7603 / PAl5): mutM (A9HI30)
- Gluconobacter oxydans (strain 621H) (Gluconobacter suboxydans): mutM (Q5FN17)
- Haemophilus ducreyi (strain 35000HP / ATCC 700724): mutM (Q7VN67)
- Haemophilus influenzae (strain 86-028NP): mutM (Q4QLW2)
- Haemophilus influenzae (strain ATCC 51907 / DSM 11121 / KW20 / Rd): nth (P44319), mutM (P44948)
- Haemophilus influenzae (strain PittEE): mutM (A5UDC3)
- Haemophilus influenzae (strain PittGG): mutM (A5UI87)
- Hahella chejuensis (strain KCTC 2396): mutM (Q2SPF3)
- Halalkalibacterium halodurans (strain ATCC BAA-125 / DSM 18197 / FERM 7344 / JCM 9153 / C-125) (Bacillus halodurans): mutM (Q9K855)
- Halorhodospira halophila (strain DSM 244 / SL1) (Ectothiorhodospira halophila (strain DSM 244 / SL1)): mutM (A1WZG2)
- Heliobacterium modesticaldum (strain ATCC 51547 / Ice1): mutM (B0TER7)
- Herminiimonas arsenicoxydans: mutM (A4G916)
- Herpetosiphon aurantiacus (strain ATCC 23779 / DSM 785 / 114-95): mutM (A9B0X2)
- Histophilus somni (strain 129Pt) (Haemophilus somnus): mutM (Q0I0X6)
- Histophilus somni (strain 2336) (Haemophilus somnus): mutM (B0UUX0)
- Homo sapiens (Human): ALKBH1 (Q13686), POLB (P06746), NEIL1 (Q96FI4), NEIL2 (Q969S2), NEIL3 (Q8TAT5), NTHL1 (P78549), OGG1 (O15527), RPS3 (P23396), XRCC5 (P13010), XRCC6 (P12956)
- Hydrogenovibrio crunogenus (strain DSM 25203 / XCL-2) (Thiomicrospira crunogena): mutM (Q31EB2)
- Ictalurus punctatus (Channel catfish) (Silurus punctatus): rps3 (Q90YS2)
- Idiomarina loihiensis (strain ATCC BAA-735 / DSM 15497 / L2-TR): mutM (Q5QZC1)
- Jannaschia sp. (strain CCS1): mutM (Q28JI5)
- Janthinobacterium sp. (strain Marseille) (Minibacterium massiliensis): mutM (A6T2R7)
- Kineococcus radiotolerans (strain ATCC BAA-149 / DSM 14245 / SRS30216): mutM (A6W7S6)
- Klebsiella pneumoniae subsp. pneumoniae (strain ATCC 700721 / MGH 78578): nei (A6T6E8), mutM (A6TFM6)
- Klebsiella variicola (strain 342) (Klebsiella pneumoniae): nei (B5XZD9), mutM (B5XTG8)
- Korarchaeum cryptofilum (strain OPF8): ogg (B1L640)
- Lactiplantibacillus plantarum (strain ATCC BAA-793 / NCIMB 8826 / WCFS1) (Lactobacillus plantarum): mutM (Q88WV4)
- Lactobacillus acidophilus (strain ATCC 700396 / NCK56 / N2 / NCFM): mutM (Q5FIV8)
- Lactobacillus delbrueckii subsp. bulgaricus (strain ATCC 11842 / DSM 20081 / BCRC 10696 / JCM 1002 / NBRC 13953 / NCIMB 11778 / NCTC 12712 / WDCM 00102 / Lb 14): mutM (Q1G9A3)
- Lactobacillus delbrueckii subsp. bulgaricus (strain ATCC BAA-365 / Lb-18): mutM (Q049F3)
- Lactobacillus gasseri (strain ATCC 33323 / DSM 20243 / BCRC 14619 / CIP 102991 / JCM 1131 / KCTC 3163 / NCIMB 11718 / NCTC 13722 / AM63): mutM (Q041U1)
- Lactobacillus helveticus (strain DPC 4571): mutM (A8YWE6)
- Lactobacillus johnsonii (strain CNCM I-12250 / La1 / NCC 533): mutM (Q74IB5)
- Lactococcus lactis subsp. cremoris (Streptococcus cremoris): mutM (P42371)
- Lactococcus lactis subsp. lactis (strain IL1403) (Streptococcus lactis): mutM (Q9CIK4)
- Laribacter hongkongensis (strain HLHK9): mutM (C1DBB4)
- Latilactobacillus sakei subsp. sakei (strain 23K) (Lactobacillus sakei subsp. sakei): mutM (Q38VS5)
- Legionella pneumophila (strain Lens): mutM (Q5WYY6)
- Legionella pneumophila (strain Paris): mutM (Q5X7I9)
- Legionella pneumophila subsp. pneumophila (strain Philadelphia 1 / ATCC 33152 / DSM 7513): mutM (Q5ZY18)
- Leifsonia xyli subsp. xyli (strain CTCB07): mutM (Q6AFJ3)
- Leptothrix cholodnii (strain ATCC 51168 / LMG 8142 / SP-6) (Leptothrix discophora (strain SP-6)): mutM (B1Y3P5)
- Ligilactobacillus salivarius (strain UCC118) (Lactobacillus salivarius): mutM (Q1WUN7)
- Listeria innocua serovar 6a (strain ATCC BAA-680 / CLIP 11262): mutM (Q92BF1)
- Listeria monocytogenes serotype 4b (strain F2365): mutM (Q71ZA3)
- Listeria monocytogenes serovar 1/2a (strain ATCC BAA-679 / EGD-e): mutM (Q8Y6W7)
- Magnetococcus marinus (strain ATCC BAA-1437 / JCM 17883 / MC-1): mutM (A0L837)
- Mannheimia succiniciproducens (strain KCTC 0769BP / MBEL55E): mutM (Q65R59)
- Maridesulfovibrio salexigens (strain ATCC 14822 / DSM 2638 / NCIMB 8403 / VKM B-1763) (Desulfovibrio salexigens): mutM (C6BUX8)
- Marinobacter nauticus (strain ATCC 700491 / DSM 11845 / VT8) (Marinobacter aquaeolei): mutM (A1U749)
- Marinomonas sp. (strain MWYL1): mutM (A6VSY6)
- Mesorhizobium japonicum (strain LMG 29417 / CECT 9101 / MAFF 303099) (Mesorhizobium loti (strain MAFF 303099)): mutM (Q98BG6)
- Metallosphaera sedula (strain ATCC 51363 / DSM 5348 / JCM 9185 / NBRC 15509 / TH2): ogg (A4YHC9)
- Methanocaldococcus jannaschii (strain ATCC 43067 / DSM 2661 / JAL-1 / JCM 10045 / NBRC 100440) (Methanococcus jannaschii): nth (Q58030), ogg (Q58134)
- Methanococcus maripaludis (strain DSM 14266 / JCM 13030 / NBRC 101832 / S2 / LL): MMP0304 (Q6M0G7)
- Methanopyrus kandleri (strain AV19 / DSM 6324 / JCM 9639 / NBRC 100938): MK0541 (Q8TXW8)
- Methanothermobacter thermautotrophicus (strain ATCC 29096 / DSM 1053 / JCM 10044 / NBRC 100330 / Delta H) (Methanobacterium thermoautotrophicum): MTH_1342 (O27397), MTH_212 (O26314)
- Methylobacillus flagellatus (strain ATCC 51484 / DSM 6875 / VKM B-1610 / KT): mutM (Q1H3I3)
- Methylobacterium nodulans (strain LMG 21967 / CNCM I-2342 / ORS 2060): mutM (B8IIZ9)
- Methylobacterium radiotolerans (strain ATCC 27329 / DSM 1819 / JCM 2831 / NBRC 15690 / NCIMB 10815 / 0-1): mutM (B1LWY6)
- Methylobacterium sp. (strain 4-46): mutM (B0UR68)
- Methylocella silvestris (strain DSM 15510 / CIP 108128 / LMG 27833 / NCIMB 13906 / BL2): mutM (B8EKR5)
- Methylococcus capsulatus (strain ATCC 33009 / NCIMB 11132 / Bath): mutM (Q602J1)
- Methylorubrum extorquens (strain CM4 / NCIMB 13688) (Methylobacterium extorquens): mutM (B7KN75)
- Methylorubrum extorquens (strain PA1) (Methylobacterium extorquens): mutM (A9W8R7)
- Methylorubrum populi (strain ATCC BAA-705 / NCIMB 13946 / BJ001) (Methylobacterium populi): mutM (B1ZGU8)
- Moorella thermoacetica (strain ATCC 39073 / JCM 9320): mutM (Q2RHE9)
- Mus musculus (Mouse): Alkbh1 (P0CB42), Polb (Q8K409), Neil1 (Q8K4Q6), Neil2 (Q6R2P8), Neil3 (Q8K203), Nthl1 (O35980), Ogg1 (O08760), Rps3 (P62908), Xrcc5 (P27641), Xrcc6 (P23475)
- Mycobacterium avium (strain 104): mutM (A0QJ66)
- Mycobacterium bovis (strain ATCC BAA-935 / AF2122/97): nth (P63541), nei1 (P64159), nei2 (P64157), mutM (P64151)
- Mycobacterium bovis (strain BCG / Pasteur 1173P2): mutM (A1KMR9)
- Mycobacterium bovis (strain BCG / Tokyo 172 / ATCC 35737 / TMC 1019): mutM (C1AG40)
- Mycobacterium leprae (strain Br4923): mutM (B8ZRZ2)
- Mycobacterium leprae (strain TN): nth (Q9CB92), mutM (O69470)
- Mycobacterium marinum (strain ATCC BAA-535 / M): mutM (B2HJJ6)
- Mycobacterium sp. (strain JLS): mutM (A3PXU1)
- Mycobacterium sp. (strain KMS): mutM (A1UED7)
- Mycobacterium sp. (strain MCS): mutM (Q1BAM5)
- Mycobacterium tuberculosis (strain ATCC 25177 / H37Ra): mutM (A5U6T0)
- Mycobacterium tuberculosis (strain ATCC 25618 / H37Rv): nth (P9WQ11), nei1 (P9WNB9), nei2 (P9WNC1), fpg1 (P9WNC3)

This is EC 4.2.99.18, DNA-(apurinic or apyrimidinic site) lyase.
Other names: AP endonuclease class I; AP lyase; deoxyribonuclease (apurinic or apyrimidinic); E.coli endonuclease III; endodeoxyribonuclease (apurinic or apyrimidinic); Micrococcus luteus UV endonuclease; phage-T4 UV endonuclease
Class: Lyases (EC 4.-.-.-) > Carbon-oxygen lyases (EC 4.2.-.-) > Other carbon-oxygen lyases (EC 4.2.99.-)
Comments:
- 'Nicking' of the phosphodiester bond is due to a lyase-type reaction, not hydrolysis.
- This group of enzymes was previously listed as endonucleases, under the number EC 3.1.25.2.
- Formerly EC 3.1.25.2. (part 1 of 2)
